Ligand: CCL16
Organism: Homo sapiens
Protein name: C-C motif chemokine 16

Receptors in cell-cell communication lists:
1. CCR1 (C-C chemokine receptor type 1): listed by CellCall (via LIANA), CellChatDB (via LIANA), CellChatDB v2, CellPhoneDB (via LIANA), CellPhoneDB v5, CellTalkDB, Cellinker (via LIANA), ConnectomeDB2025, ICELLNET (via LIANA), ICELLNET v2, Kirouac 2010 (via LIANA), LIANA consensus, LRdb, NicheNet v1, NicheNet v2, OmniPath ligrecextra, Pavlicev 2017, Qiao 2014, Ramilowski 2015, connectomeDB2020, iTALK; CCL signalling; secreted signaling; KEGG: hsa04060; Signaling by Chemokines; ligand-receptor; Chemokine: CC; secreted ligand; literature supported; stimulation; cytokine; PMID 24218476, 22633458, 11470772, 10910894
2. CCR2 (C-C chemokine receptor type 2): listed by CellCall (via LIANA), CellPhoneDB (via LIANA), CellPhoneDB v5, CellTalkDB, Cellinker (via LIANA), ConnectomeDB2025, Guide to Pharmacology (via LIANA), ICELLNET (via LIANA), ICELLNET v2, LIANA consensus, LRdb, NicheNet v1, NicheNet v2, OmniPath ligrecextra, Pavlicev 2017, Qiao 2014, Ramilowski 2015, connectomeDB2020, iTALK; Signaling by Chemokines; ligand-receptor; Chemokine: CC; secreted ligand; literature supported; stimulation; cytokine; PMID 24218476, 22633458, 11470772, 12554737
3. CCR5 (C-C chemokine receptor type 5): listed by CellCall (via LIANA), CellTalkDB, Cellinker (via LIANA), ConnectomeDB2025, Guide to Pharmacology (via LIANA), ICELLNET (via LIANA), ICELLNET v2, LIANA consensus, LRdb, NicheNet v1, NicheNet v2, OmniPath ligrecextra, Pavlicev 2017, Qiao 2014, Ramilowski 2015, connectomeDB2020, iTALK; Chemokine: CC; secreted ligand; literature supported; stimulation; cytokine; PMID 22633458, 11470772
4. CCR8 (C-C chemokine receptor type 8): listed by CellCall (via LIANA), CellPhoneDB (via LIANA), CellPhoneDB v5, CellTalkDB, Cellinker (via LIANA), ConnectomeDB2025, ICELLNET (via LIANA), ICELLNET v2, LIANA consensus, LRdb, NicheNet v1, NicheNet v2, OmniPath ligrecextra, Qiao 2014, Ramilowski 2015, connectomeDB2020, iTALK; Signaling by Chemokines; ligand-receptor; Chemokine: CC; secreted ligand; literature supported; predicted; stimulation; cytokine; PMID 22633458, 10910894
5. HRH4 (Histamine H4 receptor): listed by CellPhoneDB (via LIANA), CellPhoneDB v5, CellTalkDB, Cellinker (via LIANA), ConnectomeDB2025, Guide to Pharmacology (via LIANA), ICELLNET (via LIANA), ICELLNET v2, LIANA consensus, LRdb, NicheNet v1, NicheNet v2, OmniPath ligrecextra, Qiao 2014, Ramilowski 2015, connectomeDB2020, iTALK; Signaling by Chemokines; ligand-receptor; Chemokine: CC; secreted ligand; literature supported; stimulation; cytokine; PMID 15265943
6. ACKR1 (Atypical chemokine receptor 1): listed by CellChatDB (via LIANA), CellChatDB v2, Cellinker (via LIANA), ConnectomeDB2025, LIANA consensus, NicheNet v2; CCL signalling; secreted signaling; PMID 26740381, 15358176
7. ADRA2A (Alpha-2A adrenergic receptor): listed by CellTalkDB, LIANA consensus, LRdb, OmniPath ligrecextra; PMID 32196115
8. GRM7 (Metabotropic glutamate receptor 7): listed by CellTalkDB, LIANA consensus, LRdb, OmniPath ligrecextra; PMID 32196115
9. MTNR1A (Melatonin receptor type 1A): listed by CellTalkDB, LIANA consensus, LRdb, OmniPath ligrecextra; PMID 32196115
10. CXCR5 (C-X-C chemokine receptor type 5): listed by CellCall (via LIANA), NicheNet v1, Qiao 2014; predicted